putative restriction endonuclease
KEGG ortholog K07454

Functional classification:
KEGG Orthology (KO) > Not Included in Pathway or Brite > Unclassified: genetic information processing > Replication and repair

Cross-references:
COG: COG3440
